Organism: Streptomyces avermitilis (strain ATCC 31267 / DSM 46492 / JCM 5070 / NBRC 14893 / NCIMB 12804 / NRRL 8165 / MA-4680)

Sub-pathway: L-homocysteine from S-adenosyl-L-homocysteine
Step 1 of 1: Adenosylhomocysteinase, gene ahcY (SAV_5053), UniProt Q82DC9, EC 3.13.2.1
  S-adenosyl-L-homocysteine + H2O = L-homocysteine + adenosine [RHEA:21708]
  Cofactors: NAD(+)
  Location: Cytoplasm
  Function: May play a key role in the regulation of the intracellular concentration of adenosylhomocysteine.
  Evidence for the pathway: by sequence model

Pathway: L-homocysteine biosynthesis (amino-acid biosynthesis) in Streptomyces avermitilis (strain ATCC 31267 / DSM 46492 / JCM 5070 / NBRC 14893 / NCIMB 12804 / NRRL 8165 / MA-4680).
